coelimycin P1 biosynthesis

Organisms with evidence: Streptomyces coelicolor A3(2)
Source: MetaCyc
The source copy stores no step order; order and directions below are inferred from shared metabolites.

Reaction steps:
1. 6 malonyl-CoA + 5 NADPH + NADH + 12 H+ => (2E,5S,6E,8E,10E)-5-hydroxydodeca-2,6,8,10-tetraenal + 6 coenzyme A + 6 CO2 + 5 NADP+ + NAD+ + 4 H2O (EC 2.3.1.281; RXN-18628)
   enzyme: 5-hydroxydodecatetraenal polyketide synthase [Streptomyces coelicolor], encoded by cpkC (Q9EX54) + cpkB (Q9EX53) + cpkA (Q8CJN6)
2. (2E,5S,6E,8E,10E)-5-hydroxydodeca-2,6,8,10-tetraenal + L-alanine <=> (2E,5S,6E,8E,10E)-1-aminododeca-2,6,8,10-tetraen-5-ol + pyruvate (EC 2.6.1.115; RXN-18638)
   enzyme: 5-hydroxydodecatetraenal 1-aminotransferase [Streptomyces coelicolor], encoded by cpkG (Q93S10); cofactors: pyridoxal 5'-phosphate
3. (2E,5S,6E,8E,10E)-1-aminododeca-2,6,8,10-tetraen-5-ol <=> (3Z,5S,6E,8E,10E)-1-aminododeca-3,6,8,10-tetraen-5-ol (RXN-18637)
   no enzyme is linked to this step in the database
4. (3Z,5S,6E,8E,10E)-1-aminododeca-3,6,8,10-tetraen-5-ol + oxygen + FADH2 => (1E,3S,4Z)-7-amino-1-{3-[(1E)-prop-1-en-1-yl]oxiran-2-yl}hepta-1,4-dien-3-ol + H2O + FAD + H+ (RXN-18636)
   no enzyme is linked to this step in the database
5. (1E,3S,4Z)-7-amino-1-{3-[(1E)-prop-1-en-1-yl]oxiran-2-yl}hepta-1,4-dien-3-ol + oxygen + FADH2 => (1S,2Z)-5-amino-1-(3-{3-[(1E)-prop-1-en-1-yl]oxiran-2-yl}oxiran-2-yl)pent-2-en-1-ol + H2O + FAD + H+ (RXN-18635)
   no enzyme is linked to this step in the database
6. (1S,2Z)-5-amino-1-(3-{3-[(1E)-prop-1-en-1-yl]oxiran-2-yl}oxiran-2-yl)pent-2-en-1-ol + FAD => 2-(3-{3-[(1E)-prop-1-en-1-yl]oxiran-2-yl}oxiran-2-yl)-5,6-dihydro-1H-pyridin-2-ol + FADH2 (RXN-18634)
   no enzyme is linked to this step in the database
7. 2-(3-{3-[(1E)-prop-1-en-1-yl]oxiran-2-yl}oxiran-2-yl)-5,6-dihydro-1H-pyridin-2-ol => 2-(3-{3-[(1E)-prop-1-en-1-yl]oxiran-2-yl}oxiran-2-yl)-5,6-dihydropyridine + H2O (RXN-18633)
   no enzyme is linked to this step in the database
8. N-acetyl-L-cysteine + 2-(3-{3-[(1E)-prop-1-en-1-yl]oxiran-2-yl}oxiran-2-yl)-5,6-dihydropyridine => (2R)-3-{[1-(5,6-dihydropyridin-2-yl)-2-hydroxy-2-{3-[(1E)-prop-1-en-1-yl]oxiran-2-yl}ethyl]sulfanyl}-2-acetamidopropanoate (RXN-18632)
   no enzyme is linked to this step in the database
9. (2R)-3-{[1-(5,6-dihydropyridin-2-yl)-2-hydroxy-2-{3-[(1E)-prop-1-en-1-yl]oxiran-2-yl}ethyl]sulfanyl}-2-acetamidopropanoate + H+ => N-[(3R)-6-(5,6-dihydropyridin-2-yl)-7-hydroxy-8-[(2E)-1-hydroxybut-2-en-1-yl]-2-oxo-1,5-oxathiocan-3-yl]acetamide (RXN-18631)
   no enzyme is linked to this step in the database
10. N-[(3R)-6-(5,6-dihydropyridin-2-yl)-7-hydroxy-8-[(2E)-1-hydroxybut-2-en-1-yl]-2-oxo-1,5-oxathiocan-3-yl]acetamide + an oxidized unknown electron carrier => N-[(3R)-8-[(2E)-but-2-enoyl]-6-(5,6-dihydropyridin-2-yl)-2-oxo-4,8-dihydro-3H-1,5-oxathiocin-3-yl]acetamide + H2O + a reduced unknown electron carrier (RXN-18630)
   no enzyme is linked to this step in the database
11. N-[(3R)-8-[(2E)-but-2-enoyl]-6-(5,6-dihydropyridin-2-yl)-2-oxo-4,8-dihydro-3H-1,5-oxathiocin-3-yl]acetamide <=> coelimycin P1 (RXN-18629)
   no enzyme is linked to this step in the database

Genes (4): cpkC, cpkB, cpkA, cpkG

Identifier: PWY-7880
Pathway class: Polyketide Biosynthesis
Expected taxonomic range: Streptomycineae
